Regulon: LBA1472 regulon
Organism: Lactobacillus johnsonii NCC 533
Source: RegPrecise 3
Regulator type: Transcription factor
Regulation mode: repressor
Size: 4 genes in 2 operons
Method: comparative genomics reconstruction; positions are relative to the first gene's start codon
Biological process: Sugar utilization
Regulator family: LacI
Regulator locus tag: LJ1260
Regulog: LBA1472 - Lactobacillaceae

Regulated operons:
Operon LBA1472
  Site: ATGTAACCGGTTACAT at -118 (score 6.9)
  LBA1472 (LJ1260): Predicted sugar utilization transcriptional regulator, LacI family
Operon LBA1471-LBA1471-LBA1470
  Site: ATGTAACCGGTTACAT at -66 (score 6.9)
  LBA1471 (LJ1259): Predicted permease, MSF family
  LBA1471 (LJ1258): Predicted permease, MSF family
  LBA1470 (LJ1257): Glycoside hydrolase, superfamily
